# Clu, clusterin (Mus musculus)

Lipid-related gene in the LIPID MAPS Proteome Database (LMP004249). Gene ID 12759. UniProt Q06890.

Synonyms: AI893575; ApoJ; Cli; D14Ucla3; SP-40; Sgp-2; Sgp2; Sugp-2
Alternate names: clusterin; apo-J; clustrin; Apolipoprotein J; sulfated glycoprotein 2; complement lysis inhibitor; testosterone repressed prostate message; testosterone repressed prostate message-2
Map Location: 14 D1 14 34.36 cM
Summary: The protein encoded by this gene is a secreted chaperone that can under some stress conditions also be found in the cell cytosol. It has been suggested to be involved in several basic biological events such as cell death, tumor progression, and neurodegenerative disorders. [provided by RefSeq, May 2011]
Disruption Phenotype: No visible phenotype. During myocarditis, mice show an increased tendency to cardiac tissue injury. {ECO:0000269 PubMed:11067863}.
Function: Functions as extracellular chaperone that prevents aggregation of nonnative proteins. Prevents stress-induced aggregation of blood plasma proteins. Inhibits formation of amyloid fibrils by APP, APOC2, B2M, CALCA, CSN3, SNCA and aggregation-prone LYZ variants (in vitro). Does not require ATP. Maintains partially unfolded proteins in a state appropriate for subsequent refolding by other chaperones, such as HSPA8/HSC70. Does not refold proteins by itself. Binding to cell surface receptors triggers internalization of the chaperone-client complex and subsequent lysosomal or proteasomal degradation. When secreted, protects cells against apoptosis and against cytolysis by complement. Intracellular forms interact with ubiquitin and SCF (SKP1-CUL1-F-box protein) E3 ubiquitin-protein ligase complexes and promote the ubiquitination and subsequent proteasomal degradation of target proteins. Promotes proteasomal degradation of COMMD1 and IKBKB. Modulates NF-kappa-B transcriptional activity. Promotes apoptosis when in the nucleus. Inhibits apoptosis when associated with the mitochondrial membrane by interference with BAX-dependent release of cytochrome c into the cytoplasm. Plays a role in the regulation of cell proliferation (By similarity). {ECO:0000250}.
Ptm: Extensively glycosylated with sulfated N-linked carbohydrates. {ECO:0000269 PubMed:16944957, ECO:0000269 PubMed:17330941}.
Ptm: Polyubiquitinated, leading to proteasomal degradation. {ECO:0000250}.
Ptm: Proteolytically cleaved on its way through the secretory system, probably within the Golgi lumen. {ECO:0000250}.
Similarity: Belongs to the clusterin family. {ECO:0000305}.
Subcellular Location: Secreted {ECO:0000269 PubMed:12551933}. Nucleus {ECO:0000269 PubMed:12551933}. Cytoplasm {ECO:0000269 PubMed:12551933}. Mitochondrion membrane {ECO:0000250}; Peripheral membrane protein {ECO:0000250}; Cytoplasmic side {ECO:0000250}. Cytoplasm, cytosol {ECO:0000269 PubMed:12551933}. Microsome {ECO:0000250}. Endoplasmic reticulum {ECO:0000250}. Cytoplasmic vesicle, secretory vesicle, chromaffin granule {ECO:0000250}. Note=Can retrotranslocate from the secretory compartments to the cytosol upon cellular stress. Detected in perinuclear foci that may be aggresomes containing misfolded, ubiquitinated proteins. Detected at the mitochondrion membrane upon induction of apoptosis (By similarity). {ECO:0000250}.
Subunit: Antiparallel disulfide-linked heterodimer of an alpha chain and a beta chain. Self-associates and forms higher oligomers. Interacts with a broad range of misfolded proteins, including APP, APOC2 and LYZ. Slightly acidic pH promotes interaction with misfolded proteins. Forms high-molecular weight oligomers upon interaction with misfolded proteins. Interacts with APOA1, LRP2, CLUAP1 AND PON1. Interacts with the complement complex. Interacts with SYVN1, COMMD1, BTRC, CUL1 and with ubiquitin and SCF (SKP1-CUL1-F-box protein) E3 ubiquitin-protein ligase complexes. Interacts (via alpha chain) with BAX in stressed cells, where BAX undergoes a conformation change leading to association with the mitochondrial membrane. Does not interact with BAX in unstressed cells (By similarity). Interacts (via alpha chain) with XRCC6. Found in a complex with LTF, CLU, EPPIN and SEMG1 (By similarity). {ECO:0000250}.
Tissue Specificity: Most abundant in stomach, liver, brain, and testis, with intermediate levels in heart, ovary and kidney.
Reactome pathways: Hemostasis; Platelet activation, signaling and aggregation; Platelet degranulation; Response to elevated platelet cytosolic Ca2+
GO function: misfolded protein binding (ISS); ubiquitin protein ligase binding (ISS)
GO process: cell morphogenesis (ISS); central nervous system myelin maintenance (ISS); chaperone-mediated protein complex assembly (ISS); chaperone-mediated protein folding (ISS); intrinsic apoptotic signaling pathway (ISS); microglial cell activation (ISS); microglial cell proliferation (ISS); negative regulation of beta-amyloid formation (ISS); negative regulation of intrinsic apoptotic signaling pathway in response to DNA damage (ISS); negative regulation of protein homooligomerization (ISS); positive regulation of NF-kappaB transcription factor activity (ISS); positive regulation of apoptotic process (ISS); positive regulation of beta-amyloid formation (IMP); positive regulation of intrinsic apoptotic signaling pathway (ISS); positive regulation of neurofibrillary tangle assembly (ISS); positive regulation of neuron death (IMP); positive regulation of nitric oxide biosynthetic process (ISS); positive regulation of proteasomal ubiquitin-dependent protein catabolic process (ISS); positive regulation of protein ubiquitination involved in ubiquitin-dependent protein catabolic process (ISS); positive regulation of tau-protein kinase activity (ISS); positive regulation of tumor necrosis factor production (ISS); protein import (ISS); protein stabilization (ISS); regulation of beta-amyloid clearance (ISS); regulation of neuron death (ISS); regulation of neuronal signal transduction (ISS); response to misfolded protein (ISS); response to virus (IEA)
GO component: apical dendrite (ISS); blood microparticle (IEA); cytoplasm (ISS); cytoplasmic vesicle (IEA); endoplasmic reticulum (IEA); extracellular matrix (IEA); extracellular space (ISS); extracellular vesicular exosome (IEA); membrane (IEA); mitochondrion (IEA); neurofibrillary tangle (ISS); nucleus (IEA); perinuclear region of cytoplasm (ISS); spherical high-density lipoprotein particle (ISS)
Domains: Clusterin; Clusterin, C-terminal; Clusterin, N-terminal; Clusterin-like